MNXR161624: Phospholipid: diacylglycerol acyltransferase (14:0/20:5(5Z,8Z,11Z,14Z,17Z)/22:6(4Z,7Z,10Z,13Z,16Z,19Z))

Reaction: 1,2-Diacyl-sn-glycerol(14:0/20:5(5Z,8Z,11Z,14Z,17Z)) (MNXM1091508) + Phosphatidylethanolamine(20:5(5Z,8Z,11Z,14Z,17Z)/22:6(4Z,7Z,10Z,13Z,16Z,19Z)) (MNXM1093908) = 1-20:5(5Z,8Z,11Z,14Z,17Z)-2-lysophosphatidylethanolamine (MNXM1091657) + Triacylglycerol (14:0/20:5(5Z,8Z,11Z,14Z,17Z)/22:6(4Z,7Z,10Z,13Z,16Z,19Z)) (MNXM1094170)
Not balanced or not checked.

The same reaction in each source database:
- BiGG PLDAGAT_MYRS_EPA_DHA_PE_14_c (Phospholipid: diacylglycerol acyltransferase (14:0/20:5(5Z,8Z,11Z,14Z,17Z)/22:6(4Z,7Z,10Z,13Z,16Z,19Z))): 1-20:5(5Z,8Z,11Z,14Z,17Z)-2-lysophosphatidylethanolamine + Triacylglycerol (14:0/20:5(5Z,8Z,11Z,14Z,17Z)/22:6(4Z,7Z,10Z,13Z,16Z,19Z)) = 1,2-Diacyl-sn-glycerol(14:0/20:5(5Z,8Z,11Z,14Z,17Z)) + Phosphatidylethanolamine(20:5(5Z,8Z,11Z,14Z,17Z)/22:6(4Z,7Z,10Z,13Z,16Z,19Z))
